MNXR139354: R05297

Reaction: trans-2-oxohex-4-enoate + H2O = (S)-4-hydroxy-2-oxohexanoate
Mass and charge balanced.
EC numbers: 4.2.1.80 (2-oxopent-4-enoate hydratase)

The same reaction in each source database:
- KEGG R05297: (4E)-2-Oxohexenoic acid + H2O <=> 4-Hydroxy-2-oxohexanoic acid
- ModelSEED rxn03609 (R05297): H2O + 2-Oxohex-trans-4-enoate = 4-Hydroxy-2-oxohexanoate
